GABPB1: pathway-derived functional interactions
Reactome functional interaction network. Organism: Homo sapiens.

- GABPB1 is acted on by [expression control] E2F1, MAX, MYC, TAF1.
- GABPB1 is functionally linked, without direction, to [same complex, same reaction, shared input] PPARGC1A.
- GABPB1 is functionally linked, without direction, to [same complex, shared input] GABPA, HCFC1, NRF1, PPRC1.